References for The Two-Photon 3D Laser-printing Pore-forming (2H+LP) Family (TC 1.O.9)
============================================================

Abele, T., T. Messer, K. Jahnke, M. Hippler, M. Bastmeyer, M. Wegener, and K. Göpfrich. (2021). Two-Photon 3D Laser Printing Inside Synthetic Cells. Adv Mater e2106709. [Epub: Ahead of Print]